# CLS, cardiolipin synthase (Arabidopsis thaliana)

Lipid-related gene in the LIPID MAPS Proteome Database (LMP010012). Gene ID 825825. UniProt Q93YW7.

Synonyms: cardiolipin synthase; CLS; T4B21.19; T4B21_19
EC Number: 2.7.8.-
Summary: Encodes a protein with cardiolipin synthase activity that is localized to the mitochondiria.
Biophysicochemical Properties: Kinetic parameters: KM=150 uM for phosphatidylglycerol (dioleoyl species) {ECO:0000269 PubMed:15811335}; KM=4 uM for CDP-dioleoylglycerol {ECO:0000269 PubMed:15811335}; pH dependence: Optimum pH is about 9.0. {ECO:0000269 PubMed:15811335};
Cofactor: Name=Mn(2+); Xref=ChEBI:CHEBI:29035; Evidence={ECO:0000269 PubMed:15811335};
Disruption Phenotype: Strong dwarf phenotype, small siliques with only a few small-sized and sterile seeds, when grown in long day conditions under low light. Dysfunction of mitochondria: abnormal ultrastructure, reduced content of respiratory complex I/complex III supercomplexes and marked accumulation of tricarboxylic acid cycle derivatives and amino acids. {ECO:0000269 PubMed:24151294, ECO:0000269 PubMed:24443516}.
Function: Catalyzes the synthesis of cardiolipin (CL) (diphosphatidylglycerol) by specifically transferring a phosphatidyl group from CDP-diacylglycerol to phosphatidylglycerol (PG). Cannot catalyze the phosphatidyl group transfer from one PG molecule to another to form CL. Possesses high activity with PG species carrying dioleoyl groups and low activity with species carrying one or two palmitoyl groups. CL is a key phospholipid in mitochondrial membranes and plays important roles in maintaining the functional integrity and dynamics of mitochondria under both optimal and stress conditions. In mitochondrial fission, CL stabilizes the protein complex of the major mitochondrial fission factors, DRP3A and DRP3B. {ECO:0000269 PubMed:15527784, ECO:0000269 PubMed:15811335, ECO:0000269 PubMed:24151294, ECO:0000269 PubMed:24443516}.
Similarity: Belongs to the CDP-alcohol phosphatidyltransferase class-I family. {ECO:0000305}.
Subcellular Location: Mitochondrion inner membrane {ECO:0000305}; Multi-pass membrane protein {ECO:0000305}.
KEGG pathways: Glycerophospholipid metabolism; Metabolic pathways
Reactome pathways: Acyl chain remodelling of PG; Glycerophospholipid biosynthesis
GO function: cardiolipin synthase activity (IDA); manganese ion binding (IDA)
GO process: phospholipid biosynthetic process (IEA)
GO component: integral component of membrane (IEA); mitochondrial inner membrane (IEA); mitochondrion (IDA)
Domains: CDP-alcohol phosphatidyltransferase